Disease: Pulmonary arterial hypertension
KEGG disease H01621
Category: Cardiovascular disease

Pulmonary arterial hypertension (PAH) is a progressive disorder in which endothelial dysfunction and vascular remodeling obstruct small pulmonary arteries, resulting in increased pulmonary vascular resistance and pulmonary pressures. This leads to reduced cardiac output, right heart failure, and ultimately death. PAH is divided into disease subgroups that include heritable (HPAH, formerly familial PAH), idiopathic (IPAH), and PAH associated with a variety of other systemic diseases or drug/toxin exposures. It has been discovered that altered BMPR2 signaling is the major heritable risk factor for development of PAH, via rare variants (mutations) in the BMPR2 gene (coding for a type II receptor member of the transforming growth factor [TGF]-beta family). Pathogenic mutations in the type I receptor ACVRL1 and, at a significantly lower frequency, the type III receptor endoglin in multiple kindreds cause PAH associated with hereditary hemorrhagic telangiectasia (HHT). Together, these observations support a prominent role for TGF-beta family members in the development of PAH.

Genes
* BMPR2 (bone morphogenetic protein receptor type 2)
* SMAD9 (SMAD family member 9)
* CAV1 (caveolin 1)
* KCNK3 (potassium two pore domain channel subfamily K member 3)
* ATP13A3 (ATPase 13A3)
* CAPNS1 (calpain small subunit 1)
* SOX17 (SRY-box transcription factor 17)
* ACVRL1 (activin A receptor like type 1)
* EIF2AK4 (eukaryotic translation initiation factor 2 alpha kinase 4)

Pathways
* TGF-beta signaling pathway (hsa04350)

Drugs
* Epoprostenol
* Epoprostenol sodium
* Iloprost
* Treprostinil
* Treprostinil monosodium salt
* Treprostinil diolamine
* Selexipag
* Bosentan
* Ambrisentan
* Macitentan
* Riociguat
* Sotatercept
* Macitentan and tadalafil
* Sildenafil
* Sildenafil citrate
* Tadalafil
* Nitric oxide

Subgroups
* Primary pulmonary hypertension (PPH)
* Pulmonary veno-occlusive disease (PVOD)

Classification
* Human diseases in ICD-11 classification > 11 Diseases of the circulatory system > Pulmonary heart disease or diseases of pulmonary circulation > BB01  Pulmonary hypertension

Cross-references
* ICD-11: BB01.0
* MeSH: D065627

References
* Lai YC et al. Pulmonary arterial hypertension: the clinical syndrome. Circ Res 115:115-30 (2014) doi:10.1161/CIRCRESAHA.115.301146
* Soubrier F et al. Genetics and genomics of pulmonary arterial hypertension. J Am Coll Cardiol 62:D13-21 (2013) doi:10.1016/j.jacc.2013.10.035
* Austin ED and Loyd JE. The genetics of pulmonary arterial hypertension. Circ Res 115:189-202 (2014) doi:10.1161/CIRCRESAHA.115.303404
* Lane KB et al. Heterozygous germline mutations in BMPR2, encoding a TGF-beta receptor, cause familial primary pulmonary hypertension. Nat Genet 26:81-4 (2000) PMID:10973254 [PPH1]
* Shintani M et al. A new nonsense mutation of SMAD8 associated with pulmonary arterial hypertension. J Med Genet 46:331-7 (2009) PMID:19211612 [PPH2]
* Austin ED et al. Whole exome sequencing to identify a novel gene (caveolin-1) associated with human pulmonary arterial hypertension. Circ Cardiovasc Genet 5:336-43 (2012) PMID:22474227 [PPH3]
* Ma L et al. A novel channelopathy in pulmonary arterial hypertension. N Engl J Med 369:351-361 (2013) PMID:23883380 [PPH4]
* Barozzi C et al. A Combined Targeted and Whole Exome Sequencing Approach Identified Novel Candidate Genes Involved in Heritable Pulmonary Arterial Hypertension. Sci Rep 9:753 (2019) PMID:30679663 [PPH5]
* Postma AV et al. Biallelic variants in the calpain regulatory subunit CAPNS1 cause pulmonary arterial hypertension. Genet Med Open 1:100811 (2023) PMID:38230350 [PPH6]
* Wang TM et al. SOX17 Loss-of-Function Mutation Underlying Familial Pulmonary Arterial Hypertension. Int Heart J 62:566-574 (2021) PMID:33952808 [PPH7]
* Trembath RC et al. Clinical and molecular genetic features of pulmonary hypertension in patients with hereditary hemorrhagic telangiectasia. N Engl J Med 345:325-34 (2001) PMID:11484689 [HHT2]
* Eyries M et al. EIF2AK4 mutations cause pulmonary veno-occlusive disease, a recessive form of pulmonary hypertension. Nat Genet 46:65-9 (2014) PMID:24292273 [PVOD2]
